enabled by yap1.L Xenopus
Organism: Xenopus laevis
Type: Gene Ontology causal activity model
Gene products: yap1.L

Steps, upstream to downstream:
1. activity of yap1.L (occurs in nucleus) [loss-of-function mutant phenotype: PMID 38499770]
   is causally upstream of or within neural crest cell migration [loss-of-function mutant phenotype: PMID 38499770]; step 2 (Wnt signaling pathway) [loss-of-function mutant phenotype: PMID 38499770] (would like to add in response to hydrostatic pressure somehow [cjz])

2. Wnt signaling pathway
   acts on population of: neural crest [PMID 38499770]
   is causally upstream of or within, positive effect (+) neural crest cell migration